Stearoylglycerone phosphate
KEGG compound C03805

[Properties]
Formula: C21H41O7P
Exact mass: 436.2590
Mol weight: 436.52

[Cross-references]
PubChem: 6554
ChEBI: 36476
NIKKAJI: J2.749.477C
